Organism: Lactococcus lactis subsp. cremoris (strain MG1363)

Sub-pathway: carbamoyl phosphate from L-arginine
Step 1 of 2: Arginine deiminase, gene arcA (llmg_2313), UniProt Q9K576, EC 3.5.3.6
  L-arginine + H2O = L-citrulline + NH4(+) [RHEA:19597]
  Location: Cytoplasm
  Evidence for the pathway: by sequence model
Step 2 of 2: Ornithine carbamoyltransferase, catabolic, gene arcB (llmg_2312), UniProt Q9K575, EC 2.1.3.3
  carbamoyl phosphate + L-ornithine = L-citrulline + phosphate + H(+) [RHEA:19513]
  Location: Cytoplasm

Pathway: L-arginine degradation via ADI pathway (amino-acid degradation) in Lactococcus lactis subsp. cremoris (strain MG1363).
